Pathway figure: Replicative aging cooperates with other aging mechanisms to activate the p53 and/or Rb signaling pathways
Paper: Therapeutic Targeting of Telomerase. Kathrin Jäger, et al. Genes (Basel). 2016 Jul;7(7):39. PMC4962009, Figure 1
Automatic matches of the figure's words to Homo sapiens gene names (unchecked): ATR, ATM, CDK6, CDK4, CDK1, CDK2

Caption: Replicative aging cooperates with other aging mechanisms to activate the p53 and/or Rb signaling pathways. ATM and ATR are sensors of DNA double- and single-strand damage induced by replicative senescence or other DNA damage. Activated ATM and ATR trigger checkpoint responses to induce cell cycle arrest. A stronger stimulation of p53 may lead to apoptosis by activating the mitochondrial pathway of apoptosis. Telomere length and cell function can be preserved by the reserve transcriptase telomerase, which synthesizes the new telomeric DNA from the RNA template. Telomerase may help to avoid senescence and to rejuvenate tissues, but is also permissive for carcinogenesis. Senescence may help to prevent tumor growth but can also be overcome by a process called crisis, and then has paracrine and other pro-tumorigenic effects. With permission, adapted from [].
